iIS312_Trypomastigote: *Transport, Mitochondrial
Organism: Trypanosoma cruzi Dm28c
15 reactions.

- CMP [cytosol] <=> CMP [mitochondria]. CMP transport, mitochondria, no gene assigned. MetaNetX MNXR96806.
- Glycerol 3-phosphate [cytosol] => Glycerol 3-phosphate [mitochondria]. Glycerol 3 phosphate shuttle, no gene assigned. Rhea 34969, 34967; MetaNetX MNXR100308.
- L-Glutamine [cytosol] <=> L-Glutamine [mitochondria]. L-glutamine transport via electroneutral transporter, no gene assigned. MetaNetX MNXR100259.
- L-Glutamate [cytosol] <=> L-Glutamate [mitochondria]. Glutamate transport  uniporter   mitochondrial, no gene assigned. MetaNetX MNXR100301.
- 1 2 Diacylglycerol L major [cytosol] <=> 1 2 Diacylglycerol L major [mitochondria]. 12dgr LM transport, no gene assigned.
- Acetoacetate [cytosol] <=> Acetoacetate [mitochondria]. Acetoacetate transport via diffusion, mitochondria, no gene assigned. Rhea 29753, 29752; MetaNetX MNXR95208.
- DTMP [cytosol] <=> DTMP [mitochondria]. Facilitated diffusion, no gene assigned. MetaNetX MNXR97806.
- Thymidine [cytosol] <=> Thymidine [mitochondria]. Thymd transport, no gene assigned. MetaNetX MNXR104821.
- Acyl carrier protein [cytosol] <=> Acyl carrier protein [mitochondria]. ACP exchange, no gene assigned.
- 3-Methylglutaconyl-CoA [cytosol] <=> 3-Methylglutaconyl-CoA [mitochondria]. 3mgcoa transport, no gene assigned.
- L-Leucine [cytosol] <=> L-Leucine [mitochondria]. Leucine mitochondrial transport, no gene assigned. MetaNetX MNXR101057.
- L-Valine [cytosol] <=> L-Valine [mitochondria]. Valine reversible mitochondrial transport, no gene assigned. Rhea 29706, 29703; MetaNetX MNXR105190.
- Palmitoyl-CoA (n-C16:0CoA) [mitochondria] <=> Palmitoyl-CoA (n-C16:0CoA) [cytosol]. Palmitoyl-CoA transport (mitochondria), no gene assigned. MetaNetX MNXR103046.
- Oxidized glutathione [cytosol] <=> Oxidized glutathione [mitochondria]. Glutathione(ox)transport,mitochondrial, no gene assigned.
- H+ [cytosol] + L-Tyrosine [cytosol] <=> H+ [mitochondria] + L-Tyrosine [mitochondria]. Tyrosine mitochondrial transport via proton symport, no gene assigned. Rhea 28876, 28875; MetaNetX MNXR105003.